Proposed model of an energy balance-responsive network associated with DNMT1 regulation, DNA methylation and transcriptional regulation of ERA and ERB
Energy balance modulation impacts epigenetic reprogramming, ERα and ERβ expression, and mammary tumor development in MMTV-neu transgenic mice. Emily L. Rossi, et al. Cancer Res. ;77(9):2500-2511. PMC5964334, Figure 6

Proposed model of an energy balance-responsive network associated with DNMT1 regulation, DNA methylation and transcriptional regulation of ERα and ERβ. Obesity and associated energy excess results in several metabolic perturbations that are ameliorated by calorie restriction. To identify regulatory relationships between DNMT1 and other genes that were differentially expressed in our RNA-seq analysis, we used the Path Designer function of Ingenuity Pathway Analysis (IPA). We found transcription factors STAT3, NF-kB and E2F to have direct relationships with DNMT1 activation. Upstream of these relationships, IPA also linked growth factors such as insulin and EGF, as well as cytokines including TNF, IL-1β and IL-8, to the E2F, STAT3 and NF-kB signaling pathways. We propose that one consequence of obesity-associated growth factor and cytokine signaling is increased DNMT1 activation, which in turn can modulate DNA methylation and impact transcription of important genes in breast cancer such, as ERα and ERβ. Methylated CpG dinucleotides are indicated by red circles, unmethylated CpG dinucleotides are indicated by white circles.

Text mining of the figure suggests these Homo sapiens genes: EGF, TNF, IL1B, IGF1, EGFR, TLR9, IGF1R, IRS1, STAT3, PDK1, DNMT1
